Candidate Homo sapiens genes, from OCR of the figure and alias matching: MTOR, NANOG, SOX2, BMP4, TBXT, MIXL1

Paper: Elevated Exogenous Pyruvate Potentiates Mesodermal Differentiation through Metabolic Modulation and AMPK/mTOR Pathway in Human Embryonic Stem Cells. Chengcheng Song, et al. Stem Cell Reports. 2019 Aug 13;13(2):338-351. PMC6700476, GA1
Pathway figure: Elevated Exogenous Pyruvate Potentiates Mesodermal Differentiation through Metabolic Modulation and AMPK/mTOR Pathway in Human Embryonic Stem Cells
